Glycerophospholipid metabolism in Burkholderia pseudomallei (strain 1710b)

Class: Membrane lipid metabolism

Member: Glycerol-3-phosphate dehydrogenase [NAD(P)+], gene gpsA (BURPS1710b_0666), UniProt Q3JWH3, EC 1.1.1.94
  dihydroxyacetone phosphate + NADH + H(+) => sn-glycerol 3-phosphate + NAD(+) [RHEA:11092]
  dihydroxyacetone phosphate + NADPH + H(+) => sn-glycerol 3-phosphate + NADP(+) [RHEA:11096]
  Location: Cytoplasm
  Evidence for the pathway: by sequence model
